LINC02450 (Homo sapiens): relations recorded in Comparative Toxicogenomics Database

LINC02450 is affected by aflatoxin B1 [PMID 30157460].